Reaction: IGF-I receptor + Insulin-like growth factor I <-> IGF-I receptor complex (SABIO-RK)

Oncorhynchus mykiss: enzyme, IGF1 (P05019). Source: IGF-I binding in primary culture of muscle cells of rainbow trout: changes during in vitro development (PMID 12184999).
  - IGF-I receptor + Insulin-like growth factor I => IGF-I receptor complex; tissue mononuclear cell
  - Insulin-like growth factor I + IGF-I receptor => IGF-I receptor complex; tissue myotube
  - IGF-I receptor + Insulin-like growth factor I => IGF-I receptor complex; tissue myotube
Oncorhynchus mykiss: enzyme, igf1 (Q02815). Source: IGF-I binding in primary culture of muscle cells of rainbow trout: changes during in vitro development (PMID 12184999).
  - IGF-I receptor + Insulin-like growth factor I => IGF-I receptor complex; tissue myosatellite cell
  - Insulin-like growth factor I + IGF-I receptor => IGF-I receptor complex; tissue myosatellite cell